Pathway: urate degradation
Organism: Glycine max (Soybean) (Glycine hispida)

Class: Purine metabolism

Sub-pathway: (S)-allantoin from urate
Step 1 of 3: Uricase-2 isozyme 2, UniProt O04104, EC 1.7.3.3
  urate + O2 + H2O = 5-hydroxyisourate + H2O2 [RHEA:21368]
  Location: Peroxisome
  Function: Catalyzes the oxidation of uric acid to 5-hydroxyisourate, which is further processed to form (S)-allantoin.
Step 1 of 3: Uricase-2 isozyme 1, UniProt P04670, EC 1.7.3.3
  urate + O2 + H2O = 5-hydroxyisourate + H2O2 [RHEA:21368]
  Location: Peroxisome
Step 2 of 3: Hydroxyisourate hydrolase, gene HIUH, UniProt Q8S3J3, EC 3.5.2.17
  5-hydroxyisourate + H2O = 5-hydroxy-2-oxo-4-ureido-2,5-dihydro-1H-imidazole-5-carboxylate + H(+) [RHEA:23736] PMID:10567345
  Location: Peroxisome membrane; Single-pass type I membrane protein
